levocabastine
Homo sapiens, Comparative Toxicogenomics Database, MeSH C047340

Effects on cell and tissue processes:
- levocabastine results in increased histamine secretion mediated by immunoglobulin, in Leukocytes, Cells, Cultured (PMID 8612114)
